Data on one enzyme class from the literature (BRENDA) (part 3 of 4)

Balakrishnan, A.; Nemeria, N.S.; Chakraborty, S.; Kakalis, L.; Jordan, F. Determination of pre-steady-state rate constants on the Escherichia coli pyruvate dehydrogenase complex reveals that loop movement controls the rate-limiting step (2012), J. Am. Chem. Soc., 134, 18644-18655.
Organisms: Escherichia coli
Substrates and products: pyruvate + E2p lipoyl domain -> acetylated E2p lipoyl domain + CO2
Cofactors: thiamine diphosphate (dependent on)
KM: 0.73 mM for E2p lipoyl domain (wild type enzyme, at pH 7.0 and 30°C)
kcat: 0.08 s-1 for E2p lipoyl domain (mutant enzyme H407A, at pH 7.0 and 30°C); 0.7 s-1 for E2p lipoyl domain (mutant enzyme D549A, at pH 7.0 and 30°C); 0.83 s-1 for E2p lipoyl domain (mutant enzyme E401K, at pH 7.0 and 30°C); 3.31 s-1 for E2p lipoyl domain (mutant enzyme Y177A, at pH 7.0 and 30°C); 95 s-1 for E2p lipoyl domain (wild type enzyme, at pH 7.0 and 30°C)
Variants: D549A (in the mutant, binding and reductive acetylation of E2p lipoyl domains are highly impaired); E401K (in the mutant, binding and reductive acetylation of E2p lipoyl domains are highly impaired); H407A (in the mutant, binding and reductive acetylation of E2p lipoyl domains are highly impaired); Y177A (in the mutant, binding and reductive acetylation of E2p lipoyl domains are highly impaired)
Subunits: x * 99474, calculated from amino acid sequence
Molecular weight: 99474 Da (x * 99474, calculated from amino acid sequence)

Chandrasekhar, K.; Wang, J.; Arjunan, P.; Sax, M.; Park, Y.H.; Nemeria, N.S.; Kumaran, S.; Song, J.; Jordan, F.; Furey, W. Insight to the interaction of the dihydrolipoamide acetyltransferase (E2) core with the peripheral components in the Escherichia coli pyruvate dehydrogenase complex via multifaceted structural approaches (2013), J. Biol. Chem., 288, 15402-15417.
Organisms: Escherichia coli
Substrates and products: pyruvate + pyruvate dehydrogenase complex subunit E2p -> ?
Cofactors: thiamine diphosphate (dependent on)
Subunits: x * 99474, calculated from amino acid sequence
Molecular weight: 99474 Da (x * 99474, calculated from amino acid sequence)

Eram, M.S.; Oduaran, E.; Ma, K.. The bifunctional pyruvate decarboxylase/pyruvate ferredoxin oxidoreductase from Thermococcus guaymasensis (2014), Archaea, 2014, 349379.
Organisms: Sus scrofa
Cofactors: NAD+ (required); thiamine diphosphate (dependent on)
Metals and ions: Mg2+ (dependent on)
Subunits: heterotetramer
pH optimum: 9.5
Temperature optimum: 85 °C

Fries, M.; Jung, H.I.; Perham, R.N. Reaction mechanism of the heterotetrameric (alpha2beta2) E1 component of 2-oxo acid dehydrogenase multienzyme complexes (2003), Biochemistry, 42, 6996-7002.
Organisms: Geobacillus stearothermophilus
Substrates and products: pyruvate + oxidized 2,6-dichlorophenolindophenol -> acetaldehyde + CO2 + reduced 2,6-dichlorophenolindophenol
Cofactors: thiamine diphosphate (kcat/Km value for wild-type 20 per mM and s, for mutant H271A 950 per mM and s)
KM: 0.0011 mM for pyruvate (wild-type, pH 7.0, 30°C); 0.442 mM for pyruvate (mutant H271A, pH 7.0, 30°C)
kcat: 0.48 s-1 for pyruvate (wild-type, pH 7.0, 30°C); 3.8 s-1 for pyruvate (mutant H271A, pH 7.0, 30°C)
kcat/KM: 9 mM-1 s-1 for pyruvate (mutant H271A, pH 7.0, 30°C); 427 mM-1 s-1 for pyruvate (wild-type, pH 7.0, 30°C)
Variants: H128A (mutation in subunit E1beta, residue His128 provides the proton required to protonate the incoming dithiolane ring in the reductive acetylation of the lipoyl goup); H271A (mutation in subunit E1alpha, residue His271 stabilizes the dianion formed during decarboxylation of the 2-oxo acid)
Cloning: expression in Escherichia coli

Chauhan, H.J.; Domingo, G.J.; Jung, H.I.; Perham, R.N. Sites of limited proteolysis in the pyruvate decarboxylase component of the pyruvate dehydrogenase multienzyme complex of Bacillus stearothermophilus and their role in catalysis (2000), Eur. J. Biochem., 267, 7158-7169.
Organisms: Geobacillus stearothermophilus
Subunits: there may be two conformers of E1alpha in the pyruvate decarboxylase E1 heterotetramer, one being more susceptible to proteolysis than the other. A highly conserved region in E1a, part of a surface loop at the entrance to the active site, is the most susceptible to cleavage in E1 (a2b2). As a result, the oxidative decarboxylation of pyruvate catalysed by E1 in the presence of dichlorophenol indophenol as an artificial electron acceptor is markedly enhanced, but the reductive acetylation of a free lipoyl domain is unchanged. The parameters of the interaction between cleaved E1 and the peripheral subunit-binding domain of the dihydrolipoyl acetyltransferase E2 component are identical to those of the wild-type E1. However, a pyruvate dehydrogenase complex assembled in vitro with cleaved E1p exhibits a markedly lower overall catalytic activity than that assembled with untreated E1

Jung, H.I.; Perham, R.N. Prediction of the binding site on E1 in the assembly of the pyruvate dehydrogenase multienzyme complex of Bacillus stearothermophilus (2003), FEBS Lett., 555, 405-410.
Organisms: Geobacillus stearothermophilus
Substrates and products: pyruvate + CoA + 2,6-dichlorophenolindophenol -> acetyl-CoA + CO2 + reduced 2,6-dichlorophenolindophenol
Specific activity: 0.17 µmol/min/mg (wild-type, 30°C, pH not specified in the publication)
Variants: D203A (enzymatic activity similar to wild-type, mutant retains the normal capacity to bind the peripheral subunit-binding domain); E251A (enzymatic activity similar to wild-type, mutant retains the normal capacity to bind the peripheral subunit-binding domain); E285A (enzymatic activity similar to wild-type, mutant retains the normal capacity to bind the peripheral subunit-binding domain. Mutant subunit dissociates from the wild-type peripheral subunit-binding domain about 9fold faster than wild-type); F324A (enzymatic activity similar to wild-type, mutant retains the normal capacity to bind the peripheral subunit-binding domain. Mutant subunit dissociates from the wild-type peripheral subunit-binding domain about 13fold faster than wild-type); K252A (enzymatic activity similar to wild-type, mutant retains the normal capacity to bind the peripheral subunit-binding domain); M322A (enzymatic activity similar to wild-type, mutant retains the normal capacity to bind the peripheral subunit-binding domain); N323A (enzymatic activity similar to wild-type, mutant retains the normal capacity to bind the peripheral subunit-binding domain); R255A (enzymatic activity similar to wild-type, mutant retains the normal capacity to bind the peripheral subunit-binding domain)
Crystal structure: modeling of the beta-subunit of the pyruvate decarboxylase component of the pyruvate dehydrogenase complex based on the crystal structures of the homologous 2-oxoisovalerate decarboxylase of Pseudomonas putida and Homo sapiens. The negatively charged side chain of Glu285 and the hydrophobic side chain of Phe324 are of particular importance in the interaction with the peripheral subunit-binding domain of the dihydrolipoyl acetyltransferase component of the complex

Inoue, H.; Nishito, A.; Eriguchi, S.; Tamura, T.; Inagaki, K.; Tanaka, H. Purification and substrate characterization of alpha-ketobutyrate decarboxylase from Pseudomonas putida (2003), J. Mol. Catal. B, 23, 265-271.
Organisms: Pseudomonas putida
Substrates and products: 2-oxobutanoate + oxidized 2,6-dichlorophenolindophenol -> propanal + CO2 + reduced 2,6-dichlorophenolindophenol; 2-oxoisovalerate + oxidized 2,6-dichlorophenolindophenol -> 2-methylpropanal + CO2 + reduced 2,6-dichlorophenolindophenol (16% of the activity with 2-oxobutanoate); 2-oxovalerate + oxidized 2,6-dichlorophenolindophenol -> butanal + CO2 + reduced 2,6-dichlorophenolindophenol (49% of the activity with 2-oxobutanoate); pyruvate + oxidized 2,6-dichlorophenolindophenol -> acetaldehyde + CO2 + reduced 2,6-dichlorophenolindophenol (17% of the activity with 2-oxobutanoate)
Cofactors: thiamine diphosphate (Km value 0.017 mM, in presence of Mg2+ and 2-oxobutanoate)
Metals and ions: Co2+ (or Mg2+, Mn2+, best activating metal ions); Mg2+ (or Mn2+, Co2+, best activating metal ions); Mn2+ (or Mg2+, Co2+, best activating metal ions)
KM: 0.016 mM for 2-oxobutanoate (pH 6.7, 30°C); 0.147 mM for pyruvate (pH 6.7, 30°C); 0.149 mM for 2-oxovalerate (pH 6.7, 30°C)
kcat: 0.05 s-1 for pyruvate (pH 6.7, 30°C); 0.128 s-1 for 2-oxovalerate (pH 6.7, 30°C); 0.17 s-1 for 2-oxobutanoate (pH 6.7, 30°C)
kcat/KM: 0.36 mM-1 s-1 for pyruvate (pH 6.7, 30°C); 0.86 mM-1 s-1 for 2-oxovalerate (pH 6.7, 30°C); 10.7 mM-1 s-1 for 2-oxobutanoate (pH 6.7, 30°C)
Specific activity: 87 µmol/min/mg (pH 6.7, 30°C)
Subunits: dimer (2 * 93000, SDS-PAGE, 2 * 98082, calculated)
Molecular weight: 93000 Da (2 * 93000, SDS-PAGE, 2 * 98082, calculated); 98082 Da (2 * 93000, SDS-PAGE, 2 * 98082, calculated); 185000 Da (gel filtration)
pH optimum: 6.6
Temperature optimum: 60 °C
Thermal stability: 43 °C (stable up to)
Stability: purified enzyme is highly sensitive to contaminating proteolytic activity
Storage: -20°C, stable for several months
Cloning: expression in Escherichia coli
Purification: recombinant protein

Broz, A.K.; Tovar-Mendez, A.; Mooney, B.P.; Johnston, M.L.; Miernyk, J.A.; Randall, D.D. A novel regulatory mechanism based upon a dynamic core structure for the mitochondrial pyruvate dehydrogenase complex? (2014), Mitochondrion, 19, 144-153.
Organisms: Arabidopsis thaliana
Natural substrates and products: pyruvate + [dihydrolipoyllysine-residue acetyltransferase] lipoyllysine -> [dihydrolipoyllysine-residue acetyltransferase] S-acetyldihydrolipoyllysine + CO2
Localisation: mitochondrion

Lacroix, M.; Rodier, G.; Kirsh, O.; Houles, T.; Delpech, H.; Seyran, B.; Gayte, L.; Casas, F.; Pessemesse, L.; Heuillet, M.; Bellvert, F.; Portais, J.C.; Berthet, C.; Bernex, F.; Brivet, M.; Boutron, A.; Le Cam, L.; Sardet, C. E4F1 controls a transcriptional program essential for pyruvate dehydrogenase activity (2016), Proc. Natl. Acad. Sci. USA, 113, 10998-11003.
Organisms: Mus musculus
Cofactors: thiamine diphosphate
Localisation: mitochondrion
Source tissue: muscle

Goguet-Rubio, P.; Seyran, B.; Gayte, L.; Bernex, F.; Sutter, A.; Delpech, H.; Linares, L.K.; Riscal, R.; Repond, C.; Rodier, G.; Kirsh, O.; Touhami, J.; Noel, J.; Vincent, C.; Pirot, N.; Pavlovic, G.; Herault, Y.; Sitbon, M.; Pellerin, L.; Sardet, C.; Lacroix, M.; Le Cam, L. E4F1-mediated control of pyruvate dehydrogenase activity is essential for skin homeostasis (2016), Proc. Natl. Acad. Sci. USA, 113, 11004-11009.
Organisms: Mus musculus
Cofactors: thiamine diphosphate
Localisation: mitochondrion
Source tissue: keratinocyte

Jeng, J.; Huh, T.L.; Song, B.J. Production of an enzymatically active E1 component of human pyruvate dehydrogenase complex in Escherichia coli supporting role of E1 beta subunit in E1 activity (1994), Biochem. Biophys. Res. Commun., 203, 225-230 .
Organisms: Homo sapiens
Localisation: mitochondrion
Source tissue: liver
Application: synthesis (coexpression of pyruvate dehydrogenase (PDH) E1 alpha and E1 beta subunitsin Escherichia coli leads to fully active E1 protein. The production of E1 alpha alone results in a catalytically inactive protein. The PDH E1 protein produced in Escherichia coli is capable of being phosphorylated by PDH-specific kinase)

He, J.B.; He, H.F.; Zhao, L.L.; Zhang, L.; You, G.Y.; Feng, L.L.; Wan, J.; He, H.W. Synthesis and antifungal activity of 5-iodo-1,4-disubstituted-1,2,3-triazole derivatives as pyruvate dehydrogenase complex E1 inhibitors (2015), Bioorg. Med. Chem., 23, 1395-1401 .
Organisms: Escherichia coli
Substrates and products: pyruvate + CoA + oxidized 2,6-dichlorophenolindophenol -> acetyl-CoA + CO2 + reduced 2,6-dichlorophenolindophenol
Inhibitors (-): 4-((1-((4-amino-2-methylpyrimidin-5-yl)methyl)-5-iodo-1H-1,2,3-triazol-4-yl)methoxy)benzonitrile (exhibits very good enzyme-selective inhibition of PDH-E1 between pig heart and Escherichia coli and activity against Rhizoctonia solani and Botrytis cinerea even at 12.5 lg/ml); 5-((4-((4-bromophenoxy)methyl)-5-iodo-1H-1,2,3-triazol-1-yl)methyl)-2-methylpyrimidin-4-amine (exhibits activity against Rhizoctonia solani and Botrytis cinerea even at 12.5 lg/ml); 5-((4-((4-chloro-3-methylphenoxy)methyl)-5-iodo-1H-1,2,3-triazol-1-yl)methyl)-2-methylpyrimidin-4-amine; 5-((4-((4-chlorophenoxy)methyl)-5-iodo-1H-1,2,3-triazol-1-yl)methyl)-2-methylpyrimidin-4-amine (exhibits activity against Rhizoctonia solani even at 12.5 lg/ml and almost 5.5 times more inhibitory potency against Botryttis cinerea than pyrimethanil)
IC50: 0.0042 mM for 5-((4-((4-bromophenoxy)methyl)-5-iodo-1H-1,2,3-triazol-1-yl)methyl)-2-methylpyrimidin-4-amine (isolated E1 component, pH 6.5, 37°C); 0.0051 mM for 5-((4-((4-chloro-3-methylphenoxy)methyl)-5-iodo-1H-1,2,3-triazol-1-yl)methyl)-2-methylpyrimidin-4-amine (isolated E1 component, pH 6.5, 37°C); 0.0101 mM for 4-((1-((4-amino-2-methylpyrimidin-5-yl)methyl)-5-iodo-1H-1,2,3-triazol-4-yl)methoxy)benzonitrile (isolated E1 component, pH 6.5, 37°C); 0.0118 mM for 5-((4-((4-chlorophenoxy)methyl)-5-iodo-1H-1,2,3-triazol-1-yl)methyl)-2-methylpyrimidin-4-amine (isolated E1 component, pH 6.5, 37°C)

Wijenayake, S.; Luu, B.E.; Zhang, J.; Tessier, S.N.; Quintero-Galvis, J.F.; Gaitan-Espitia, J.D.; Nespolo, R.F.; Storey, K.B. Strategies of biochemical adaptation for hibernation in a South American marsupial, Dromiciops gliroides 4. Regulation of pyruvate dehydrogenase complex and metabolic fuel selection (2018), Comp. Biochem. Physiol. B, 224, 32-37 .
Organisms: Dromiciops gliroides
Function: physiological function (within the pyruvate dehydrogenase complex, the E1 enzyme pyruvate dehydrogenase (PDH) is the main regulatory site and is subject to inhibitory phosphorylation. Total PDH content does not change significantly during hibernation in any tissue but phospho-PDH content increases in all. Heart PDH shows increased phosphorylation at the three sites S232, S293, S300 by 8.1-, 10.6- and 2.1fold, respectively. Liver also shows elevated phospho-S300 (2.5fold) and phospho-S293 (4.7fold) content. Phosphorylation of S232 and S293 increases significantly in brain and lung but only S232 phosphorylation increases in kidney and skeletal muscle)
Source tissue: heart; kidney; liver; skeletal muscle
Post-translational modification: phosphoprotein (enzyme is subject to regulation by phosphorylation at residues S232, S293, S300)

Hengeveld, A.F.; Westphal, A.H.; de Kok, A. Expression and characterisation of the homodimeric E1 component of the Azotobacter vinelandii pyruvate dehydrogenase complex (1997), Eur. J. Biochem., 250, 260-268 .
Organisms: Azotobacter vinelandii
Substrates and products: non-complex-bound E1p shows the same cooperativity as found for complex-bound E1p in the pyruvate dehydrogenase complex, EC 1.2.1.104. A Hill coefficient of 1.2-1.6 is calculated for non-complex bound E1p; pyruvate + CoA + ferricyanide -> acetyl-CoA + CO2 + ferrocyanide
Inhibitors (-): acetyl-CoA (product inhibition, acetyl CoA interacts directly with the E1p component); CoA (allosteric inhibition)
pH stability: 9.5 (15 min, 60% residual activity)
Stability: enzyme is stable in high ionic strength buffers; enzyme is unstable in low ionic strength buffers and in the presence of organic solvents
Storage: 4°C, recombinant enzyme in saturated ammonium sulfate, pH 7.0, stabel for 6 months
Organic solvents: Ethanol (1-2%, rapid inactivation)
Cloning: expression in Escherichia coli

Gey, U.; Czupalla, C.; Hoflack, B.; Roedel, G.; Krause-Buchholz, U. Yeast pyruvate dehydrogenase complex is regulated by a concerted activity of two kinases and two phosphatases (2008), J. Biol. Chem., 283, 9759-9767 .
Organisms: Saccharomyces cerevisiae
Function: physiological function (mitochondrial proteins, Pkp2 (Ygl059wp) and Ppp2 (Ycr079wp), are engaged in the regulation of the pyruvate dehydrogenase complex by affecting the phosphorylation state of subunit Pda1. Ppp2 is almost exclusively localized in the mitochondrial matrix and associated with the complex. Cells lacking Ppp2 but also cells with a non-functional pyruvate dehydrogenase complex due to deletion of Pda1 possess similar sensitivity toward rapamycin)
Localisation: mitochondrion
Post-translational modification: phosphoprotein (mitochondrial proteins, Pkp2 (Ygl059wp) and Ppp2 (Ycr079wp), are engaged in the regulation of the pyruvate dehydrogenase complex by affecting the phosphorylation state of subunit Pda1)

Lee, J.; Oh, S.; Bhattacharya, S.; Zhang, Y.; Florens, L.; Washburn, M.P.; Workman, J.L. The plasticity of the pyruvate dehydrogenase complex confers a labile structure that is associated with its catalytic activity (2020), PLoS ONE, 15, e0243489 .
Organisms: Saccharomyces cerevisiae, Saccharomyces cerevisiae BY4741
Function: physiological function (the pyruvate dehydrogenase complex PDC displays size versatility in an ionic strength-dependent manner. Yeast PDC is a salt-labile complex that dissociates into submegadalton individual components even under physiological ionic strength. The ionic strength can modulate its catalytic activity) [Saccharomyces cerevisiae]
Localisation: mitochondrion [Saccharomyces cerevisiae]
Subunits: the pyruvate dehydrogenase complex PDC displays size versatility in an ionic strength-dependent manner. Yeast PDC is a salt-labile complex that dissociates into submegadalton individual components even under physiological ionic strength. The ionic strength can modulate its catalytic activity. E1 elutes at fractions for about 440 kDa proteins that mainly contain E1alpha, E1beta, and a nominal amount of E2. E3 elutes at fractions for about 230 kDa, which contain mostly E3 [Saccharomyces cerevisiae]

Feng, J.; He, H.; Zhou, Y.; Cai, M.; Peng, H.; Liu, H.; Liu, L.; Feng, L.; He, H. Structure optimization and bioactivity evaluation of ThDP analogs targeting cyanobacterial pyruvate dehydrogenase E1 (2019), Bioorg. Med. Chem., 27, 115159 .
Organisms: Synechocystis sp. PCC 6803
Substrates and products: pyruvate + [dihydrolipoyllysine-residue acetyltransferase] lipoyllysine -> [dihydrolipoyllysine-residue acetyltransferase] S-acetyldihydrolipoyllysine + CO2
Inhibitors (-): CuSO4 (EC50 value against Synechocystis sp. PCC 6803 is 0.002 mM); N-((1-((4-amino-2-methylpyrimidin-5-yl)methyl)-1H-1,2,3-triazol-4-yl) methyl)-2,4,6-trimethylbenzenesulfonamide (thiamim diphosphate analogue, EC50 value against Synechocystis sp. PCC 6803 is 0.0043 mM); N-((1-((4-amino-2-methylpyrimidin-5-yl)methyl)-1H-1,2,3-triazol-4-yl) methyl)-2-nitrobenzenesulfonamide (thiamim diphosphate analogue, EC50 value against Synechocystis sp. PCC 6803 is 0.0063 mM); N-((1-((4-amino-2-methylpyrimidin-5-yl)methyl)-1H-1,2,3-triazol-4-yl) methyl)-4-bromobenzenesulfonamide (thiamin diphosphate analogue, EC50 value against Synechocystis sp. PCC 6803 is 0.009 mM); N-((1-((4-amino-2-methylpyrimidin-5-yl)methyl)-5-iodo-1H-1,2,3-triazol-4-yl) methyl)-4-chlorobenzenesulfonamide (thiamim diphosphate analogue, EC50 value against Synechocystis sp. PCC 6803 is 0.0018 mM); N-((1-((4-amino-2-methylpyrimidin-5-yl)methyl)-5-iodo-1H-1,2,3-triazol-4-yl)methyl)-2,4,6-trimethylbenzenesulfonamide (thiamim diphosphate analogue, EC50 value against Synechocystis sp. PCC 6803 is 0.002 mM); N-((1-((4-amino-2-methylpyrimidin-5-yl)methyl)-5-iodo-1H-1,2,3-triazol-4-yl)methyl)-4-bromobenzenesulfonamide (thiamim diphosphate analogue, EC50 value against Synechocystis sp. PCC 6803 is 0.002 mM); N-((1-((4-amino-2-methylpyrimidin-5-yl)methyl)-5-iodo-1H-1,2,3-triazol-4-yl)methyl)-4-fluorobenzenesulfonamide (thiamim diphosphate analogue, EC50 value against Synechocystis sp. PCC 6803 is 0.0017 mM); N-((1-((4-amino-2-methylpyrimidin-5-yl)methyl)-5-iodo-1H-1,2,3-triazol-4-yl)methyl)-4-methoxybenzenesulfonamide (thiamim diphosphate analogue, EC50 value against Synechocystis sp. PCC 6803 is 0.0027 mM); N-((1-((4-amino-2-methylpyrimidin-5-yl)methyl)-5-iodo-1H-1,2,3-triazol-4-yl)methyl)-4-methylbenzenesulfonamide (thiamim diphosphate analogue, EC50 value against Synechocystis sp. PCC 6803 is 0.002 mM); N-((1-((4-amino-2-methylpyrimidin-5-yl)methyl)-5-iodo-1H-1,2,3-triazol-4-yl)methyl)-4-nitrobenzenesulfonamide (thiamim diphosphate analogue, EC50 value against Synechocystis sp. PCC 6803 is 0.0016 mM, EC50 value against Microcystis aeruginosa FACHB905 is 0.0001 mM)
IC50: 0.0035 mM for N-((1-((4-amino-2-methylpyrimidin-5-yl)methyl)-5-iodo-1H-1,2,3-triazol-4-yl)methyl)-4-nitrobenzenesulfonamide (pH 7.2, 37°C); 0.0037 mM for N-((1-((4-amino-2-methylpyrimidin-5-yl)methyl)-5-iodo-1H-1,2,3-triazol-4-yl)methyl)-4-methoxybenzenesulfonamide (pH 7.2, 37°C); 0.0046 mM for N-((1-((4-amino-2-methylpyrimidin-5-yl)methyl)-1H-1,2,3-triazol-4-yl) methyl)-2-nitrobenzenesulfonamide (pH 7.2, 37°C); 0.0068 mM for N-((1-((4-amino-2-methylpyrimidin-5-yl)methyl)-5-iodo-1H-1,2,3-triazol-4-yl)methyl)-2,4,6-trimethylbenzenesulfonamide (pH 7.2, 37°C); 0.0071 mM for N-((1-((4-amino-2-methylpyrimidin-5-yl)methyl)-5-iodo-1H-1,2,3-triazol-4-yl) methyl)-4-chlorobenzenesulfonamide (pH 7.2, 37°C); 0.0078 mM for N-((1-((4-amino-2-methylpyrimidin-5-yl)methyl)-5-iodo-1H-1,2,3-triazol-4-yl)methyl)-4-bromobenzenesulfonamide (pH 7.2, 37°C); 0.0086 mM for N-((1-((4-amino-2-methylpyrimidin-5-yl)methyl)-5-iodo-1H-1,2,3-triazol-4-yl)methyl)-4-fluorobenzenesulfonamide (pH 7.2, 37°C); 0.0088 mM for N-((1-((4-amino-2-methylpyrimidin-5-yl)methyl)-1H-1,2,3-triazol-4-yl) methyl)-4-bromobenzenesulfonamide (pH 7.2, 37°C); 0.0094 mM for N-((1-((4-amino-2-methylpyrimidin-5-yl)methyl)-1H-1,2,3-triazol-4-yl) methyl)-2,4,6-trimethylbenzenesulfonamide (pH 7.2, 37°C); 0.0096 mM for N-((1-((4-amino-2-methylpyrimidin-5-yl)methyl)-5-iodo-1H-1,2,3-triazol-4-yl)methyl)-4-methylbenzenesulfonamide (pH 7.2, 37°C)
KM: 0.0124 mM for pyruvate (pH 7.2, 37°C); 0.056 mM for pyruvate (presence of 0.002 mM inhibitor N-((1-((4-amino-2-methylpyrimidin-5-yl)methyl)-5-iodo-1H-1,2,3-triazol-4-yl)methyl)-4-nitrobenzenesulfonamide, pH 7.2, 37°C)
Crystal structure: homology modeling and docking of inhibitor N-((1-((4-amino-2-methylpyrimidin-5-yl)methyl)-5-iodo-1H-1,2,3-triazol-4-yl)methyl)-4-nitrobenzenesulfonamide. The compound can inhibit PDH subunit E1 by occupying the thiamin diphosphate-binding pocket and then blocking PDH E1 bound to thiamin diphosphate as competitive inhibitor

Wei, T.; Huang, G.; Liu, P.; Gao, J.; Huang, C.; Sun, M.; Shen, W. Sirtuin 3-mediated pyruvate dehydrogenase activity determines brown adipocytes phenotype under high-salt conditions (2019), Cell Death Dis., 10, 614 .
Organisms: Mus musculus
Function: physiological function (high salt intake downregulates sirtuin SIRT3 level in brown adipose tissue, accompanied by decreased oxygen consumption rate, and causes a severe loss of brown adipose tissue characteristics. SIRT3 interacts with pyruvate dehydrogenase E1alpha (PDHA1) and deacetylates residue Lys83 both in vitro and in vivo under high salt intake. In parallel, high salt intake suppresses salt-induced kinase (Sik) 2 phosphorylation. Silencing Sik2 further diminishes SIRT3 activity and enhances acetylation of PDHA1 K83. Reconstruction of SIRT3 restores PDH activity and thermogenic markers expression in differentiated brown adipocytes from SIRT3 knockout mice)
Source tissue: adipocyte (brown adipocyte)
Application: medicine (high salt intake downregulates sirtuin SIRT3 level in brown adipose tissue, accompanied by decreased oxygen consumption rate, and causes a severe loss of brown adipose tissue characteristics. SIRT3 interacts with pyruvate dehydrogenase E1alpha (PDHA1) and deacetylates residue Lys83 both in vitro and in vivo under high salt intake. In parallel, high salt intake suppresses salt-induced kinase (Sik) 2 phosphorylation. Silencing Sik2 further diminishes SIRT3 activity and enhances acetylation of PDHA1 K83. Reconstruction of SIRT3 restores PDH activity and thermogenic markers expression in differentiated brown adipocytes from SIRT3 knockout mice)

Kyrilis, F.L.; Semchonok, D.A.; Skalidis, I.; Tueting, C.; Hamdi, F.; OReilly, F.J.; Rappsilber, J.; Kastritis, P.L. Integrative structure of a 10-megadalton eukaryotic pyruvate dehydrogenase complex from native cell extracts (2021), Cell Rep., 34, 108727 .
Organisms: Thermochaetoides thermophila, Thermochaetoides thermophila DSM 1495
Crystal structure: asymmetric reconstruction of the active, native pyruvate dehydrogenase complex by cryo-EM as a dynamic assembly. Enzyme clusters form a transient catalytic nanocompartment. The flexible parts of the dehydrogenase factory are notably restricted by a density cloud surrounding single E1p and E3 subunits. This density cloud presumably is composed of E1p and E3. The E1p and E3 proteins are not observed to interact directly with the E2p core but are spatially confined in relative proximity [Thermochaetoides thermophila]

Moeller, J.; Bhat, K.; Guhl, L.; Poertner, R.; Jandt, U.; Zeng, A.P. Regulation of pyruvate dehydrogenase complex related to lactate switch in CHO cells (2021), Eng. Life Sci., 21, 100-114 .
Organisms: Cricetulus griseus
Function: physiological function (during lactate consumption, component E1 subunit alpha Ser293 and Ser300 phosphorylation levels are 33% higher compared to the phase of glucose excess. At the same time, the relative phosphorylation level of Ser232 increases steadily throughout the cultivation (66% increase overall). The intracellular pyruvate accumulates only during the period of high lactate production, while acetyl-CoA shows nearly no accumulation)
Post-translational modification: phosphoprotein (during lactate consumption, component E1 subunuit alpha Ser293 and Ser300 phosphorylation levels are 33% higher compared to the phase of glucose excess. At the same time, the relative phosphorylation level of Ser232 increases steadily throughout the cultivation (66% increase overall))

Usman, B.; Nawaz, G.; Zhao, N.; Liao, S.; Qin, B.; Liu, F.; Liu, Y.; Li, R. Programmed editing of rice ( Oryza sativa L.) OsSPL16 gene using CRISPR/Cas9 improves grain yield by modulating the expression of pyruvate enzymes and cell cycle proteins (2020), Int. J. Mol. Sci., 22, 249 .
Organisms: Oryza sativa Indica Group
Function: physiological function (mutation of promoter binding protein SPL16/GW8 leads to upregulation of pyruvate kinase, pyruvate dehydrogenase E1, dihydrolipoamide acetyltransferase component of pyruvate dehydrogenase complex, acetyltransferase component of pyruvate dehydrogenase complex, mitochondrial pyruvate carrier, 4-hydroxyphenylpyruvate dioxygenase, and dihydrolipoamide acetyltransferase component of pyruvate dehydrogenase complex. SPL16 mutations have the potential to boost the grain yield of rice)
Application: agriculture (mutation of promoter binding protein SPL16/GW8 leads to upregulation of pyruvate kinase, pyruvate dehydrogenase E1, dihydrolipoamide acetyltransferase component of pyruvate dehydrogenase complex, acetyltransferase component of pyruvate dehydrogenase complex, mitochondrial pyruvate carrier, 4-hydroxyphenylpyruvate dioxygenase, and dihydrolipoamide acetyltransferase component of pyruvate dehydrogenase complex. SPL16 mutations have the potential to boost the grain yield of rice)

Hezaveh, S.; Zeng, A.P.; Jandt, U. Full enzyme complex simulation interactions in human pyruvate dehydrogenase complex (2018), J. Chem. Inf. Model., 58, 362-369 .
Organisms: Homo sapiens
Crystal structure: full and dynamic structural model of full human pyruvate dehydrogenase complex, including binding of the linking arms to the surrounding E1 (pyruvate decarboxylase) and E3 (dihydrolipoamide dehydrogenase) enzymes via their binding domains with variable stoichiometries. An optimalsetting of approximately 30 copies of E1 ensures stability of the surrounding E1 and E3 clouds. Decreasing the number of E1s increases the flexibility of the now nonoccupied arms. Their flexibility depends on the presence of other E1s and E3s in the vicinity, even if they are associated with other arms. As one consequence, the radius of gyration decreases with decreasing number of E1s

Grabowska, E.; Czerniecka, M.; Czyzewska, U.; Zambrzycka, A.; Lotowski, Z.; Tylicki, A. Differences in the efficiency of 3-deazathiamine and oxythiamine pyrophosphates as inhibitors of pyruvate dehydrogenase complex and growth of HeLa cells in vitro (2021), J. Enzyme Inhib. Med. Chem., 36, 122-129 .
Organisms: Homo sapiens, Sus scrofa
Inhibitors (-): 3-deazathiamine diphosphate competitive inhibitor, compound added to the culture medium for HeLa cells does not hamper the rate of cell growth and shows not significant impact on the viability of the cells [Homo sapiens]; 3-deazathiamine diphosphate competitive inhibitor [Sus scrofa]; Oxythiamine diphosphate competitive inhibitor, shows a significant cytostatic effect on HeLa cell culture [Homo sapiens]; Oxythiamine diphosphate competitive inhibitor [Sus scrofa]
Localisation: mitochondrion [Sus scrofa]
Source tissue: HeLa cell [Homo sapiens]
IC50 (mM): 0.0000026 pH 7.8, temperature not specified in the publication Sus scrofa 3-deazathiamine diphosphate 0.000025 pH 7.8, temperature not specified in the publication Sus scrofa Oxythiamine diphosphate [Sus scrofa]

He, J.; He, H.; Cai, M.; Zhao, F.; He, H. Insight into the halogen bonding between PA-1 ligand and pyruvate dehydrogenase complex E1 component by crystal structure, DFT calculation, and molecular docking (2020), J. Mol. Struct., 1199, 126991 .
Organisms: Escherichia coli
Inhibitors (-): 5-((4-((4-chlorophenoxy)methyl)-5-iodo-1H-1,2,3-triazol-1-yl)methyl)-2-methylpyrimidin-4-amine formation of intermolecular hydrogen bonding and halogen bonding. The 5-iodo-1,2,3-triazole and benzene ring play important roles in the biological activities of the compound. The iodine atom may participate in the halogen bonding with the negatively charged and can form a halogen bonding with the O atom of Asp521 in the active site of PDH-E1

Bao, S.; Ding, X.; Yu, S.; Xing, X.; Ding, C. Characterization of pyruvate dehydrogenase complex E1 alpha and beta subunits of Mycoplasma synoviae (2021), Microb. Pathog., 155, 104851 .
Organisms: Mycoplasmopsis synoviae, Mycoplasmopsis synoviae WVU1853
Function: physiological function (recombinant subunits PdhA and PdhB show binding activity with chicken plasminogen and human fibronectin. Rabbit anti-PdhA and anti-PdhB sera have distinct mycoplasmacidal efficacy in the presence of guinea pig complement, and the adherence of Mycoplasma synoviae to DF-1 cells pretreated with plasminogen is effectively inhibited by treatment with anti-rPdhA or anti-PdhB sera) [Mycoplasmopsis synoviae]
Localisation: cytosol (subunits PdhA and PdhB are found both on the surface membrane and within soluble cytosolic fractions) [Mycoplasmopsis synoviae]; membrane (subunits PdhA and PdhB are found both on the surface membrane and within soluble cytosolic fractions) [Mycoplasmopsis synoviae]
Cloning: expression in Escherichia coli [Mycoplasmopsis synoviae]
Application: medicine (recombinant subunits PdhA and PdhB show binding activity with chicken plasminogen and human fibronectin. Rabbit anti-PdhA and anti-PdhB sera have distinct mycoplasmacidal efficacy in the presence of guinea pig complement, and the adherence of Mycoplasma synoviae to DF-1 cells pretreated with plasminogen is effectively inhibited by treatment with anti-rPdhA or anti-PdhB sera) [Mycoplasmopsis synoviae]

Enzyme: EC 1.2.4.1: pyruvate dehydrogenase (acetyl-transferring).
Balakrishnan 2012, Names used: E1p
Chandrasekhar 2013, Names used: E1p; thiamin diphosphate-dependent pyruvate dehydrogenase
Eram 2014, Names used: PDH
Jung 2003, Protein: pdhB (P21874) (beta subunit)
Jung 2003, Names used: PdhB; pyruvate dehydrogenase E1 component subunit beta
Inoue 2003, Protein: mdeB (O33468) (pyruvate dehydrogenase E1 component)
Inoue 2003, Names used: MdeB
Broz 2014, Names used: PDC; pyruvate dehydrogenase complex; pyruvate:[dihydrolipoyllysine-residue acetyltransferase]-lipoyllysine 2-oxidoreductase (decarboxylating, acceptor-acetylating)
Lacroix 2016, Names used: PDH; PDHA1a
Goguet-Rubio 2016, Names used: PDHc-E1; pyruvate dehydrogenase E1
Jeng 1994, Protein: PDHA1 (P08559), PDHB (P11177) (P08559 i.e. pyruvate dehydrogenase E1 component subunit alpha, P11177 i.e. pyruvate dehydrogenase E1 component subunit beta)
Jeng 1994, Names used: PdhA1; PdhH
Hengeveld 1997, Protein: pdhE (V9H1F5)
Hengeveld 1997, Names used: PdhE
Gey 2008, Protein: PDA1 (P16387) (Pda1, i.e. E1 component subunit alpha of pyruvate dehydrogenase complex, cf. EC 1.2.1.104)
Gey 2008, Names used: Pda1
Lee 2020, Protein: PDA1 (P16387) (E1 component subunit alpha) [Saccharomyces cerevisiae, Saccharomyces cerevisiae BY4741]
Lee 2020, Names used: Pda1 [Saccharomyces cerevisiae]
Feng 2019, Protein: pdhA (P74490), pdhB (P73405) (P74490 i.e. subunit PdhA, P73405 i.e. subunit PdhB)
Wei 2019, Protein: Pdha1 (P35486) (E1 component subunit alpha)
Kyrilis 2021, Protein: CTHT_0069820 (G0SHF3), CTHT_0006350 (G0RYE0) (G0SHF3 i.e. E1 subunit alpha, G0RYE0 i.e. E1 subunit beta) [Thermochaetoides thermophila, Thermochaetoides thermophila DSM 1495]
Kyrilis 2021, Names used: CTHT_0006350 [Thermochaetoides thermophila]; CTHT_0069820 [Thermochaetoides thermophila]; E1 component subunit alpha [Thermochaetoides thermophila]; E1 component subunit beta [Thermochaetoides thermophila]
Moeller 2021, Protein: Pdha1 (G3H5K6) (E1 component subunit alpha)
Moeller 2021, Names used: PDH-A1
Usman 2020, Protein: OsI_14647 (A2XPT6), OsI_31986 (A2Z2Z0) (A2XPT6 i.e. E1 component subunit alpha, A2Z2Z0 i.e. E1 component subunit beta)
Usman 2020, Names used: OsI_14647 (gene name, E1 component subunit alpha); OsI_31986 (gene name, E1 component subunit beta)
He 2020, Protein: aceE (P0AFG8) (E1 component)